Wybutosine-tRNA(Phe) biosynthesis in Mus musculus (Mouse)

Class: tRNA modification

Member: tRNA wybutosine-synthesizing protein 4, gene Lcmt2, UniProt Q8BYR1, EC 2.1.1.290, 2.3.1.231
  7-[(3S)-3-amino-3-carboxypropyl]wyosine(37) in tRNA(Phe) + S-adenosyl-L-methionine = 7-[(3S)-(3-amino-3-methoxycarbonyl)propyl]wyosine(37) in tRNA(Phe) + S-adenosyl-L-homocysteine [RHEA:36903]
  7-[(3S)-(3-amino-3-methoxycarbonyl)propyl]wyosine(37) in tRNA(Phe) + S-adenosyl-L-methionine + CO2 = wybutosine(37) in tRNA(Phe) + S-adenosyl-L-homocysteine + 2 H(+) [RHEA:37119]
  Location: Cytoplasm
  Function: S-adenosyl-L-methionine-dependent methyltransferase that acts as a component of the wybutosine biosynthesis pathway. Wybutosine is a hyper modified guanosine with a tricyclic base found at the 3'-position adjacent to the anticodon of eukaryotic phenylalanine tRNA. Catalyzes the final 2 independent reactions, methylation of the alpha-carboxy group of wybutosine-72 to form wybutosine-58, and methoxycarbonylation of alpha-amino group of wybutosine-58 through the fixation of CO(2) to complete wybutosine.
Member: S-adenosyl-L-methionine-dependent tRNA 4-demethylwyosine synthase TYW1, gene Tyw1, UniProt Q8BJM7, EC 4.1.3.44
  N(1)-methylguanosine(37) in tRNA(Phe) + pyruvate + S-adenosyl-L-methionine => 4-demethylwyosine(37) in tRNA(Phe) + 5'-deoxyadenosine + L-methionine + CO2 + H2O [RHEA:36347]
  Cofactors: [4Fe-4S] cluster
  Function: Involved in the biosynthesis of wybutosine, a hyper modified guanosine with a tricyclic base located at position 37 of eukaryotic phenylalanine tRNA (tRNA(Phe)) that contributes to maintenance of the translational reading frame. Catalyzes the condensation of N-methylguanine with 2 carbon atoms from pyruvate to form the tricyclic 4-demethylwyosine, an intermediate in wybutosine biosynthesis.
Member: tRNA wybutosine-synthesizing protein 2 homolog, gene Tyw2, UniProt Q8BG71, EC 2.5.1.114
  4-demethylwyosine(37) in tRNA(Phe) + S-adenosyl-L-methionine = 4-demethyl-7-[(3S)-3-amino-3-carboxypropyl]wyosine(37) in tRNA(Phe) + S-methyl-5'-thioadenosine + H(+) [RHEA:36355]
  Function: S-adenosyl-L-methionine-dependent transferase that acts as a component of the wybutosine biosynthesis pathway. Wybutosine is a hyper modified guanosine with a tricyclic base found at the 3'-position adjacent to the anticodon of eukaryotic phenylalanine tRNA. Catalyzes the transfer of the alpha-amino-alpha-carboxypropyl (acp) group from S-adenosyl-L-methionine to the C-7 position of 4-demethylwyosine (imG-14) to produce wybutosine-86.
  Evidence for the pathway: by similarity
Member: tRNA wybutosine-synthesizing protein 3 homolog, gene Tyw3, UniProt Q8BSA9, EC 2.1.1.282
  4-demethyl-7-[(3S)-3-amino-3-carboxypropyl]wyosine(37) in tRNA(Phe) + S-adenosyl-L-methionine => 7-[(3S)-3-amino-3-carboxypropyl]wyosine(37) in tRNA(Phe) + S-adenosyl-L-homocysteine + H(+) [RHEA:36635]
Member: tRNA wybutosine-synthesizing protein 5, gene Tyw5, UniProt A2RSX7, EC 1.14.11.42
  7-[(3S)-3-amino-3-carboxypropyl]wyosine(37) in tRNA(Phe) + 2-oxoglutarate + O2 => 7-(2-hydroxy-3-amino-3-carboxypropyl)wyosine(37) in tRNA(Phe) + succinate + CO2 [RHEA:37899]
  Cofactors: Fe(2+)
  Function: tRNA hydroxylase that acts as a component of the wybutosine biosynthesis pathway. Wybutosine is a hyper modified guanosine with a tricyclic base found at the 3'-position adjacent to the anticodon of eukaryotic phenylalanine tRNA. Catalyzes the hydroxylation of 7-(a-amino-a-carboxypropyl)wyosine (yW-72) into undermodified hydroxywybutosine (OHyW*). OHyW* being further transformed into hydroxywybutosine (OHyW) by LCMT2/TYW4. OHyW is a derivative of wybutosine found in higher eukaryotes.
  Evidence for the pathway: by similarity
